Benomyl
Rattus norvegicus, Comparative Toxicogenomics Database, MeSH D001542

Benomyl results in increased expression of mRNA:
- Ca2, Fgfr4, Gipc1, Glyat, Hspb1, Mmrn1, Msmb, Mt2, Or10al27, Or13p4, Or9s23b, Sh2d4a (PMID 15885261)
- Mapk8, Pten, Rela (PMID 33930522)

Benomyl results in decreased expression of mRNA:
- Ampd3, Cd38, Klk1c8, Scd (PMID 15885261)
- Akt1, Mir21, Tnf (PMID 33930522)

Benomyl results in decreased activity of protein:
- Aldh2 (PMID 11142365)
- Aldh5a1 (PMID 17010440)

Benomyl results in decreased expression of protein:
- Mmp9 (PMID 10026946)

Interactions in context:
- Benomyl inhibits the reaction [Nitroglycerin results in increased phosphorylation of VASP protein] (PMID 15331769)
- Benomyl inhibits the reaction [Pentaerythritol Tetranitrate results in increased phosphorylation of VASP protein] (PMID 15331769)

Effects on cell and tissue processes:
- Benomyl results in decreased aldehyde dehydrogenase [NAD(P)+] activity, in Substantia Nigra, Neurons (PMID 24491970)
- Benomyl results in increased apoptotic process, in Myoblasts, Cardiac, Cell Line (PMID 33930522)
- Benomyl results in decreased cellular metabolic process, in Myoblasts, Cardiac, Cell Line (PMID 33930522)
- Benomyl results in increased cellular response to DNA damage stimulus, in Myoblasts, Cardiac, Cell Line (PMID 33930522)
- Benomyl results in increased positive regulation of cell death, in Hepatocytes, Cell Line, Tumor (PMID 20654549)
- Buthionine Sulfoximine promotes the reaction [Benomyl results in increased positive regulation of cell death], in Hepatocytes, Cell Line, Tumor (PMID 20654549)
- Benomyl affects reactive oxygen species metabolic process, in Myoblasts, Cardiac, Cell Line (PMID 33930522)
- [Benomyl affects reactive oxygen species metabolic process] which results in increased abundance of Reactive Oxygen Species, in Myoblasts, Cardiac, Cell Line (PMID 33930522)
